Organism: Homo sapiens
Source: CollecTRI2
Regulator class: DNA-binding transcription factor
Content: signed links from curated resources and from text mining of abstracts (ExTRI2); counts in brackets are statements of an increase or a decrease

Activated targets (4):
- TBX2 (T-box transcription factor 2): ExTRI2; PMID 12736212
- SHOX2 (SHOX homeobox 2): ExTRI2 (2 up, 0 down); PMID 24347445
- TEK (TEK receptor tyrosine kinase): ExTRI2; PMID 35914404
- FGF10 (fibroblast growth factor 10): ExTRI2 (3 up, 0 down); PMID 12508227, 35216193, 35914404, 12736212, 17164415

Targets with no sign in the literature, given a positive sign by the database's default rules (15):
- ELF4 (E74 like ETS transcription factor 4): ExTRI2; PMID 34084162
- FOXF1 (forkhead box F1): ExTRI2; PMID 33478486
- SNAI1 (snail family transcriptional repressor 1): ExTRI2; PMID 22952711
- WNT2 (Wnt family member 2): ExTRI2; PMID 22952711
- TWIST1 (twist family bHLH transcription factor 1): ExTRI2; PMID 22952711
- HES5 (hes family bHLH transcription factor 5): ExTRI2; PMID 28465412
- NOTCH2 (notch receptor 2): ExTRI2; PMID 22952711
- VCAN (versican): ExTRI2; PMID 22952711
- RUNX3 (RUNX family transcription factor 3): ExTRI2; PMID 34084162
- JAG1 (jagged canonical Notch ligand 1): ExTRI2; PMID 22952711
- BMP2 (bone morphogenetic protein 2): ExTRI2; PMID 22952711
- ZMIZ1 (zinc finger MIZ-type containing 1): ExTRI2; PMID 34084162
- ITGA5 (integrin subunit alpha 5): ExTRI2; PMID 22952711
- BMP7 (bone morphogenetic protein 7): ExTRI2; PMID 22952711
- HAS2 (hyaluronan synthase 2): ExTRI2; PMID 22952711, 27400124

Regulator: TBX4 (T-box transcription factor 4)
